MNXR203698: reaction in the MetaNetX namespace

Reaction: uridine(34) in tRNA + taurine + A + 5,10-methylenetetrahydrofolate = 5-taurinomethyluridine(34) in tRNA + AH2 + 7,8-dihydrofolate
Not balanced or not checked.
Compounds:
- uridine(34) in tRNA (MNXM1090357; rheaG:11727)
- taurine (MNXM282; chebi:507393), C2H7NO3S, charge 0, SMILES [NH3+]CCS(=O)(=O)[O-]
- A (MNXM35; chebi:13193), H4*, charge 0, SMILES [H][*]([H])([H])[H]
- 5,10-methylenetetrahydrofolate (MNXM90098; chebi:12071), C20H21N7O6, charge -2, SMILES NC1=NC2=C(C(=O)N1)N1CN(C3=CC=C(C(=O)N[C@@H](CCC(=O)[O-])C(=O)[O-])C=C3)CC1CN2
- 5-taurinomethyluridine(34) in tRNA (MNXM1090361; rheaG:11732)
- AH2 (MNXM1105763; chebi:17499), H4*, charge 0, SMILES [H][*]([H])([H])[H]
- 7,8-dihydrofolate (MNXM281; chebi:57451), C19H19N7O6, charge -2, SMILES NC1=NC2=C(N=C(CNC3=CC=C(C(=O)N[C@@H](CCC(=O)[O-])C(=O)[O-])C=C3)CN2)C(=O)N1

The same reaction in each source database:
- Rhea 83283: 5,10-methylenetetrahydrofolate + A + taurine + uridine(34) in tRNA = AH2 + 7,8-dihydrofolate + 5-taurinomethyluridine(34) in tRNA
- Rhea 83284: 5,10-methylenetetrahydrofolate + A + taurine + uridine(34) in tRNA => AH2 + 7,8-dihydrofolate + 5-taurinomethyluridine(34) in tRNA
- Rhea 83285: 5,10-methylenetetrahydrofolate + A + taurine + uridine(34) in tRNA <= AH2 + 7,8-dihydrofolate + 5-taurinomethyluridine(34) in tRNA
- Rhea 83286: 5,10-methylenetetrahydrofolate + A + taurine + uridine(34) in tRNA <=> AH2 + 7,8-dihydrofolate + 5-taurinomethyluridine(34) in tRNA
